Regulation of sclerotome development enabled by nr6a1a and nr6a1b Drer
Organism: Danio rerio
Type: Gene Ontology causal activity model
Gene products: nr6a1a, nr6a1b

Activities:
1. activity of nr6a1a [genetic interaction: PMID 40610405]
   is causally upstream of or within camera-type eye development [genetic interaction: PMID 40610405]
2. activity of nr6a1b [genetic interaction: PMID 40610405]
   is causally upstream of or within camera-type eye development [genetic interaction: PMID 40610405]
3. activity of nr6a1a [genetic interaction: PMID 40610405]
   is causally upstream of or within regulation of sclerotome development [genetic interaction: PMID 40610405]
4. activity of nr6a1b [genetic interaction: PMID 40610405]
   is causally upstream of or within regulation of sclerotome development [genetic interaction: PMID 40610405]
5. activity of nr6a1a [genetic interaction: PMID 40610405]
   is causally upstream of or within pronephros development [genetic interaction: PMID 40610405]
6. activity of nr6a1b [genetic interaction: PMID 40610405]
   is causally upstream of or within pronephros development [genetic interaction: PMID 40610405]